AR (androgen receptor) (part 3 of 9)
Homo sapiens, OmniPath curated transcription factor targets

Targets, with the resources that list them, continued:
- DCDC2: HTRIdb; PMID 20610535
- DCLK1: DoRothEA, HTRIdb, ReMap; PMID 20610535
- DCLK2: HTRIdb; PMID 20610535
- DCN (decorin): HTRIdb; PMID 20610535
- DCPH1: HTRIdb; PMID 20610535
- DCPS: HTRIdb; PMID 20610535
- DCST1: HTRIdb; PMID 20610535
- DCST2: HTRIdb; PMID 20610535
- DCSTAMP: HTRIdb; PMID 20610535
- DCTN4 (dynactin subunit 4): HTRIdb; PMID 20610535
- DCUN1D2: HTRIdb; PMID 20610535
- DCUN1D3: HTRIdb; PMID 20610535
- DCUN1D4: HTRIdb; PMID 20610535
- DDAH1: HTRIdb; PMID 20610535
- DDAH2 (DDAH family member 2, ADMA-independent): HTRIdb; PMID 20610535
- DDB1: HTRIdb; PMID 20610535
- DDC: CollecTRI, DoRothEA, DoRothEA-A, DoRothEA-reviews, HTRIdb; PMID 17721441, 20610535
- DDHD1: HTRIdb; PMID 20610535
- DDR2: HTRIdb; PMID 20610535
- DDX10: HTRIdb; PMID 20610535
- DDX17: HTRIdb; PMID 20610535
- DDX31: HTRIdb; PMID 20610535
- DDX3X: HTRIdb; PMID 20610535
- DDX47: HTRIdb; PMID 20610535
- DDX51: HTRIdb; PMID 20610535
- DDX59: HTRIdb; PMID 20610535
- DDX60: HTRIdb; PMID 20610535
- DDX60L: HTRIdb; PMID 20610535
- DECR1: HTRIdb; PMID 20610535
- DEFB1: HTRIdb; PMID 20610535
- DEK: HTRIdb; PMID 20610535
- DELEC1: HTRIdb; PMID 20610535
- DENND1A: DoRothEA, HTRIdb, ReMap; PMID 20610535
- DENND1B: DoRothEA, HTRIdb, ReMap; PMID 20610535
- DENND2B: HTRIdb; PMID 20610535
- DENND4A: HTRIdb; PMID 20610535
- DENND4B: HTRIdb; PMID 20610535
- DENND4C: HTRIdb; PMID 20610535
- DENND5B: HTRIdb; PMID 20610535
- DENND6A: HTRIdb; PMID 20610535
- DEPDC5: HTRIdb; PMID 20610535
- DEPDC7: HTRIdb; PMID 20610535
- DERA: HTRIdb; PMID 20610535
- DES (desmin): HTRIdb; PMID 20610535
- DESI2: HTRIdb; PMID 20610535
- DGAT2L6: HTRIdb; PMID 20610535
- DGCR2: HTRIdb; PMID 20610535
- DGKB: DoRothEA, HTRIdb, ReMap; PMID 20610535
- DGKD: HTRIdb; PMID 20610535
- DGKG (diacylglycerol kinase gamma): HTRIdb; PMID 20610535
- DGKI: HTRIdb; PMID 20610535
- DGLUCY: HTRIdb; PMID 20610535
- DGUOK: HTRIdb; PMID 20610535
- DHRS12: HTRIdb; PMID 20610535
- DHRS3: HTRIdb; PMID 20610535
- DHRS4L2: HTRIdb; PMID 20610535
- DHRS7B: HTRIdb; PMID 20610535
- DHRS9 (dehydrogenase/reductase 9): HTRIdb; PMID 20610535
- DHRSX: HTRIdb; PMID 20610535
- DHX15: CollecTRI, DoRothEA, DoRothEA-A, HOCOMOCO, HTRIdb, TFactS; PMID 11867260, 20610535
- DHX16 (DEAH-box helicase 16): HTRIdb; PMID 20610535
- DHX30: HTRIdb; PMID 20610535
- DHX35: HTRIdb; PMID 20610535
- DIAPH1: HTRIdb; PMID 20610535
- DIAPH2: HTRIdb; PMID 20610535
- DIAPH3 (diaphanous related formin 3): HTRIdb; PMID 20610535
- DIDO1: HTRIdb; PMID 20610535
- DIO1: HTRIdb; PMID 20610535
- DIO2: DoRothEA, HTRIdb, ReMap; PMID 20610535
- DIP2B: HTRIdb; PMID 20610535
- DIP2C: DoRothEA, HTRIdb, PAZAR; PMID 20610535
- DIPK1A: HTRIdb; PMID 20610535
- DIPK2A: HTRIdb; PMID 20610535
- DIRC1 (disrupted in renal carcinoma 1): HTRIdb; PMID 20610535
- DIS3L: HTRIdb; PMID 20610535
- DIS3L2: DoRothEA, HTRIdb, ReMap; PMID 20610535
- DISC1: HTRIdb; PMID 20610535
- DISP1 (dispatched RND transporter family member 1): HTRIdb; PMID 20610535
- DISP2: HTRIdb; PMID 20610535
- DIXDC1: HTRIdb; PMID 20610535
- DKK1: HTRIdb; PMID 20610535
- DKK3: HTRIdb; PMID 20610535
- DLC1: HTRIdb; PMID 20610535
- DLG1: DoRothEA, HTRIdb, ReMap; PMID 20610535
- DLG3: HTRIdb; PMID 20610535
- DLGAP1: HTRIdb; PMID 20610535
- DLGAP2: HTRIdb; PMID 20610535
- DLGAP5: HTRIdb; PMID 20610535
- DLL1: HTRIdb; PMID 20610535
- DLX1: HTRIdb; PMID 20610535
- DMC1: HTRIdb; PMID 20610535
- DMD: HTRIdb; PMID 20610535
- DMRT3: HTRIdb; PMID 20610535
- DNAAF10: HTRIdb; PMID 20610535
- DNAAF19: HTRIdb; PMID 20610535
- DNAAF9: HTRIdb; PMID 20610535
- DNAH10: HTRIdb; PMID 20610535
- DNAH10OS: HTRIdb; PMID 20610535
- DNAH14: HTRIdb; PMID 20610535
- DNAH3: HTRIdb; PMID 20610535
- DNAH5: DoRothEA, HTRIdb, ReMap; PMID 20610535
- DNAH7: HTRIdb; PMID 20610535
- DNAI1: HTRIdb; PMID 20610535
- DNAI4: HTRIdb; PMID 20610535
- DNAJB1: HTRIdb; PMID 20610535
- DNAJB12: HTRIdb; PMID 20610535
- DNAJB14: HTRIdb; PMID 20610535
- DNAJB4: HTRIdb; PMID 20610535
- DNAJB5: HTRIdb; PMID 20610535
- DNAJB6: HTRIdb; PMID 20610535
- DNAJC1 (DnaJ heat shock protein family (Hsp40) member C1): HTRIdb; PMID 20610535
- DNAJC13: HTRIdb; PMID 20610535
- DNAJC17: HTRIdb; PMID 20610535
- DNAJC18 (DnaJ heat shock protein family (Hsp40) member C18): HTRIdb; PMID 20610535
- DNAJC19: HTRIdb; PMID 20610535
- DNAJC3: HTRIdb; PMID 20610535
- DNAJC5: HTRIdb; PMID 20610535
- DNAJC6: HTRIdb; PMID 20610535
- DNAL1: HTRIdb; PMID 20610535
- DNALI1: HTRIdb; PMID 20610535
- DNASE1L1: HTRIdb; PMID 20610535
- DNER: HTRIdb; PMID 20610535
- DNM3: HTRIdb; PMID 20610535
- DNMBP: HTRIdb; PMID 20610535
- DNMT1: HTRIdb; PMID 20610535
- DNMT3A: HTRIdb; PMID 20610535
- DNPEP: HTRIdb; PMID 20610535
- DNTTIP1: HTRIdb; PMID 20610535
- DNTTIP2 (deoxynucleotidyltransferase terminal interacting protein 2): HTRIdb; PMID 20610535
- DOCK1 (dedicator of cytokinesis 1): HTRIdb; PMID 20610535
- DOCK10: DoRothEA, HTRIdb, ReMap; PMID 20610535
- DOCK11: HTRIdb; PMID 20610535
- DOCK2: HTRIdb; PMID 20610535
- DOCK3 (dedicator of cytokinesis 3): HTRIdb; PMID 20610535
- DOCK4: DoRothEA, HTRIdb, ReMap; PMID 20610535
- DOCK5: DoRothEA, HTRIdb, ReMap; PMID 20610535
- DOCK6: HTRIdb; PMID 20610535
- DOCK7: HTRIdb; PMID 20610535
- DOCK8: HTRIdb; PMID 20610535
- DOCK9: HTRIdb; PMID 20610535
- DOK1: HTRIdb; PMID 20610535
- DOK7: HTRIdb; PMID 20610535
- DOP1B: HTRIdb; PMID 20610535
- DOT1L: HTRIdb; PMID 20610535
- DPF1: HTRIdb; PMID 20610535
- DPF3: HTRIdb; PMID 20610535
- DPH2: HTRIdb; PMID 20610535
- DPH5: HTRIdb; PMID 20610535
- DPM1: HTRIdb; PMID 20610535
- DPP10: HTRIdb; PMID 20610535
- DPP4: HTRIdb; PMID 20610535
- DPP9: DoRothEA, HTRIdb, PAZAR; PMID 20610535
- DPT: HTRIdb; PMID 20610535
- DPY19L1: HTRIdb; PMID 20610535
- DPY19L3: HTRIdb; PMID 20610535
- DPYD: HTRIdb; PMID 20610535
- DPYSL2 (dihydropyrimidinase like 2): HTRIdb; PMID 20610535
- DPYSL3: HTRIdb; PMID 20610535
- DQX1: HTRIdb; PMID 20610535
- DR1: HTRIdb; PMID 20610535
- DRC10: HTRIdb; PMID 20610535
- DRC3: HTRIdb; PMID 20610535
- DRC4: HTRIdb; PMID 20610535
- DRC8: HTRIdb; PMID 20610535
- DRC9: HTRIdb; PMID 20610535
- DRD4 (dopamine receptor D4): HTRIdb; PMID 20610535
- DROSHA: HTRIdb; PMID 20610535
- DRP2: HTRIdb; PMID 20610535
- DSCR10: HTRIdb; PMID 20610535
- DSE: HTRIdb; PMID 20610535
- DSEL: HTRIdb; PMID 20610535
- DSP: HTRIdb; PMID 20610535
- DST: DoRothEA, HTRIdb, ReMap; PMID 20610535
- DSTN: HTRIdb; PMID 20610535
- DSTYK: HTRIdb; PMID 20610535
- DTD1: HTRIdb; PMID 20610535
- DTL: HTRIdb; PMID 20610535
- DTNA: DoRothEA, HTRIdb, ReMap; PMID 20610535
- DTNB: HTRIdb; PMID 20610535
- DTNBP1: HTRIdb; PMID 20610535
- DTWD1: HTRIdb; PMID 20610535
- DTX2: HTRIdb; PMID 20610535
- DTX4: HTRIdb; PMID 20610535
- DTYMK (deoxythymidylate kinase): HTRIdb; PMID 20610535
- DUS4L: HTRIdb; PMID 20610535
- DUSP1: HTRIdb; PMID 20610535
- DUSP10 (dual specificity phosphatase 10): HTRIdb; PMID 20610535
- DUSP14: HTRIdb; PMID 20610535
- DUSP23: HTRIdb; PMID 20610535
- DUSP28: HTRIdb; PMID 20610535
- DUSP29: HTRIdb; PMID 20610535
- DUSP3: HTRIdb; PMID 20610535
- DUSP5: HTRIdb; PMID 20610535
- DYM: HTRIdb; PMID 20610535
- DYNC1H1 (dynein cytoplasmic 1 heavy chain 1): HTRIdb; PMID 20610535
- DYNC1I1 (dynein cytoplasmic 1 intermediate chain 1): HTRIdb; PMID 20610535
- DYNC1LI2: HTRIdb; PMID 20610535
- DYNLRB1: HTRIdb; PMID 20610535
- DYNLT1: HTRIdb; PMID 20610535
- DYRK1A: HTRIdb; PMID 20610535
- DYRK2: HTRIdb; PMID 20610535
- DYRK3: HTRIdb; PMID 20610535
- DYSF: HTRIdb; PMID 20610535
- DZIP1L: HTRIdb; PMID 20610535
- E2F2: HTRIdb; PMID 20610535
- E2F3: HTRIdb; PMID 20610535
- E2F5: HTRIdb; PMID 20610535
- E2F7: HTRIdb; PMID 20610535
- EAPP (E2F associated phosphoprotein): HTRIdb; PMID 20610535
- EBF1: HTRIdb; PMID 20610535
- EBF3: HTRIdb; PMID 20610535
- EBLN2: HTRIdb; PMID 20610535
- ECE2: HTRIdb; PMID 20610535
- ECI2: HTRIdb; PMID 20610535
- ECM2 (extracellular matrix protein 2): HTRIdb; PMID 20610535
- ECSCR: HTRIdb; PMID 20610535
- ECT2: HTRIdb; PMID 20610535
- EDC3: HTRIdb; PMID 20610535
- EDEM2 (ER degradation enhancing alpha-mannosidase like protein 2): HTRIdb; PMID 20610535
- EDIL3: HTRIdb; PMID 20610535
- EDN1: DoRothEA, HTRIdb, RegNetwork, TRED; PMID 20610535
- EDNRA: HTRIdb; PMID 20610535
- EEA1: HTRIdb; PMID 20610535
- EEF1A1: HTRIdb; PMID 20610535
- EEF1E1: HTRIdb; PMID 20610535
- EEF1G (eukaryotic translation elongation factor 1 gamma): HTRIdb; PMID 20610535
- EEF2K: HTRIdb; PMID 20610535
- EEF2KMT: HTRIdb; PMID 20610535
- EEIG2: HTRIdb; PMID 20610535
- EEPD1: HTRIdb; PMID 20610535
- EFCAB11 (EF-hand calcium binding domain 11): HTRIdb; PMID 20610535
- EFCAB12: HTRIdb; PMID 20610535
- EFCAB5: HTRIdb; PMID 20610535
- EFCAB6: HTRIdb; PMID 20610535
- EFEMP1: HTRIdb; PMID 20610535
- EFEMP2: HTRIdb; PMID 20610535
- EFHB: HTRIdb; PMID 20610535
- EFHC1: HTRIdb; PMID 20610535
- EFHD2: HTRIdb; PMID 20610535
- EFL1: HTRIdb; PMID 20610535
- EFNA5: DoRothEA, HTRIdb, ReMap; PMID 20610535
- EFNB2: HTRIdb; PMID 20610535
- EFR3A: HTRIdb; PMID 20610535
- EFTUD2: HTRIdb; PMID 20610535
- EGF: CollecTRI, ExTRI, HTRIdb; PMID 14662770, 15590903, 17374439, 18212060, 18511414, 18692155, 7522959, 8580999 and 1 more
- EGFEM1P: HTRIdb; PMID 20610535
- EGFLAM: HTRIdb; PMID 20610535
- EGFR: CollecTRI, DoRothEA, DoRothEA-A, ExTRI, GEREDB, HTRIdb, NTNU.Curated, PAZAR, ReMap, RegNetwork, TRED, TRRUST; PMID 11556855, 15288768, 15305378, 15650253, 17242169, 18692155, 19258514, 19318561 and 2 more
- EGLN1: HTRIdb; PMID 20610535
- EGLN2: HTRIdb; PMID 20610535
- EHBP1: HTRIdb; PMID 20610535
- EHD1: HTRIdb; PMID 20610535
- EHD4: HTRIdb; PMID 20610535
- EHF: DoRothEA, HTRIdb, ReMap; PMID 20610535
- EHMT1 (euchromatic histone lysine methyltransferase 1): DoRothEA, HTRIdb, ReMap; PMID 20610535
- EID1: HTRIdb; PMID 20610535
- EIF2A: HTRIdb; PMID 20610535
- EIF2AK2: HTRIdb; PMID 20610535
- EIF2AK3: HTRIdb; PMID 20610535
- EIF2AK4: HTRIdb; PMID 20610535
- EIF2B2: HTRIdb; PMID 20610535
- EIF2B3: HTRIdb; PMID 20610535
- EIF2D: HTRIdb; PMID 20610535
- EIF3C: HTRIdb; PMID 20610535
- EIF3CL: HTRIdb; PMID 20610535
- EIF3E: HTRIdb; PMID 20610535
- EIF3F: HTRIdb; PMID 20610535
- EIF3H: DoRothEA, HTRIdb, ReMap; PMID 20610535
- EIF3J: HTRIdb; PMID 20610535
- EIF3L: HTRIdb; PMID 20610535
- EIF4A2: HTRIdb; PMID 20610535
- EIF4B: HTRIdb; PMID 20610535
- EIF4E: HTRIdb; PMID 20610535
- EIF4E2: HTRIdb; PMID 20610535
- EIF4EBP2: HTRIdb; PMID 20610535
- EIF4G1: HTRIdb; PMID 20610535
- EIF4G2: HTRIdb; PMID 20610535
- EIF4G3: HTRIdb; PMID 20610535
- EIF5A2: HTRIdb; PMID 20610535
- EIF5AL1: HTRIdb; PMID 20610535
- EIF5B: HTRIdb; PMID 20610535
- ELAPOR1: HTRIdb; PMID 20610535
- ELAVL2: HTRIdb; PMID 20610535
- ELF2 (E74 like ETS transcription factor 2): HTRIdb; PMID 20610535
- ELFN2: HTRIdb; PMID 20610535
- ELK3: HTRIdb; PMID 20610535
- ELK4: CollecTRI, DoRothEA, ExTRI, GEREDB, NTNU.Curated, TRRUST; PMID 18469865
- ELL2: HTRIdb; PMID 20610535
- ELMO1: DoRothEA, HOCOMOCO, HTRIdb, ReMap; PMID 20610535
- ELMOD1 (ELMO domain containing 1): HTRIdb; PMID 20610535
- ELN: HTRIdb; PMID 20610535
- ELOVL1: HTRIdb; PMID 20610535
- ELOVL2: HTRIdb; PMID 20610535
- ELOVL5: HTRIdb; PMID 20610535
- ELOVL6: HTRIdb; PMID 20610535
- ELP3: HTRIdb; PMID 20610535
- ELP4: HTRIdb; PMID 20610535
- EMB: HTRIdb; PMID 20610535
- EMC1: HTRIdb; PMID 20610535
- EMC3: HTRIdb; PMID 20610535
- EMC4: HTRIdb; PMID 20610535
- EMD (emerin): HTRIdb; PMID 20610535
- EML4: HTRIdb; PMID 20610535
- EML5: HTRIdb; PMID 20610535
- EML6: HTRIdb; PMID 20610535
- EMP1 (epithelial membrane protein 1): HTRIdb; PMID 20610535
- EMP2: HTRIdb; PMID 20610535
- ENAH: HTRIdb; PMID 20610535
- ENC1: HTRIdb; PMID 20610535
- ENDOD1: HTRIdb; PMID 20610535
- ENG: HTRIdb; PMID 20610535
- ENO1: HTRIdb; PMID 20610535
- ENO4: HTRIdb; PMID 20610535
- ENOX1: HTRIdb; PMID 20610535
- ENOX2: HTRIdb; PMID 20610535
- ENPEP: HTRIdb; PMID 20610535
- ENPP1 (ectonucleotide pyrophosphatase/phosphodiesterase 1): HTRIdb; PMID 20610535
- ENPP2: HTRIdb; PMID 20610535
- ENPP3: HTRIdb; PMID 20610535
- ENPP5 (ectonucleotide pyrophosphatase/phosphodiesterase family member 5): HTRIdb; PMID 20610535
- ENSA: HTRIdb; PMID 20610535
- ENTHD1: HTRIdb; PMID 20610535
- ENTPD4: HTRIdb; PMID 20610535
- ENTPD7: HTRIdb; PMID 20610535
- ENTREP1: HTRIdb; PMID 20610535
- EP300: CollecTRI, DoRothEA, TRRUST; PMID 22334658
- EP400: HTRIdb; PMID 20610535
- EPAS1: HTRIdb; PMID 20610535
- EPB41L2: HTRIdb; PMID 20610535
- EPB41L4B: CollecTRI, GOA, HTRIdb; PMID 14521927, 20610535
- EPB41L5: HTRIdb; PMID 20610535
- EPC2 (enhancer of polycomb 2): HTRIdb; PMID 20610535
- EPDR1: HTRIdb; PMID 20610535
- EPG5: HTRIdb; PMID 20610535
- EPHA2: HTRIdb; PMID 20610535
- EPHA4: HTRIdb; PMID 20610535
- EPHA5: HTRIdb; PMID 20610535
- EPHA8: HTRIdb; PMID 20610535
- EPHB2: HTRIdb; PMID 20610535
- EPM2A: HTRIdb; PMID 20610535
- EPOR: HTRIdb; PMID 20610535
- EPS15: HTRIdb; PMID 20610535
- EPS15L1: HTRIdb; PMID 20610535
- EPS8: HTRIdb; PMID 20610535
- EPSTI1: DoRothEA, HTRIdb, PAZAR; PMID 20610535
- ERAP2: HTRIdb; PMID 20610535
- ERBB2: CollecTRI, DoRothEA, ExTRI, TRRUST; PMID 15833875, 19318561, 21613411, 21741601
- ERBB3: CollecTRI, DoRothEA, ExTRI, IntAct, TRRUST; PMID 20587519, 21741601
- ERBB4: DoRothEA, HTRIdb, ReMap; PMID 20610535
- ERC1: DoRothEA, HTRIdb, ReMap; PMID 20610535
- ERC2: DoRothEA, HTRIdb, ReMap; PMID 20610535
- ERC2-IT1: HTRIdb; PMID 20610535
- ERCC1: HTRIdb; PMID 20610535
- ERCC2: HTRIdb; PMID 20610535
- ERCC4 (ERCC excision repair 4, endonuclease catalytic subunit): HTRIdb; PMID 20610535
- ERCC6L2: HTRIdb; PMID 20610535
- EREG: HTRIdb; PMID 20610535
- ERFE (erythroferrone): HTRIdb; PMID 20610535
- ERG: DoRothEA, HTRIdb, ReMap; PMID 20610535
- ERG28 (ergosterol biosynthesis 28 homolog): HTRIdb; PMID 20610535
- ERGIC1: HTRIdb; PMID 20610535
- ERI3: HTRIdb; PMID 20610535
- ERMAP: HTRIdb; PMID 20610535
- ERMP1 (endoplasmic reticulum metallopeptidase 1): HTRIdb; PMID 20610535
- ERP44: HTRIdb; PMID 20610535
- ERRFI1 (ERBB receptor feedback inhibitor 1): HTRIdb; PMID 20610535
- ERVFRD-1: HTRIdb; PMID 20610535
- ESF1: HTRIdb; PMID 20610535
- ESR1: ARACNe-GTEx, CollecTRI, DoRothEA, ExTRI, GEREDB, HTRIdb, RegNetwork, TRED; PMID 15772083, 24119295, 20610535
- ESR2: CollecTRI, DoRothEA, GEREDB, HTRIdb, RegNetwork, TRED; PMID 11371645, 20610535
- ESRP2: HTRIdb; PMID 20610535
- ESRRG: DoRothEA, HTRIdb, ReMap; PMID 20610535
- ESYT2: HTRIdb; PMID 20610535
- ESYT3: HTRIdb; PMID 20610535
- ETAA1: HTRIdb; PMID 20610535
- ETFDH: HTRIdb; PMID 20610535
- ETS1: DoRothEA, HTRIdb, RegNetwork, TRED; PMID 20610535
- ETS2: HTRIdb; PMID 20610535
- ETV1: CollecTRI, DoRothEA, ExTRI, HTRIdb, NTNU.Curated, TRRUST; PMID 17505060, 17634427, 19789348, 20610535
- ETV4: HTRIdb; PMID 20610535
- ETV5: HTRIdb; PMID 20610535
- EVA1A: HTRIdb; PMID 20610535
- EVA1C (eva-1 homolog C): HTRIdb; PMID 20610535
- EVC: HTRIdb; PMID 20610535
- EVC2: HTRIdb; PMID 20610535
- EVI2A: HTRIdb; PMID 20610535
- EVI2B (ecotropic viral integration site 2B): HTRIdb; PMID 20610535
- EVI5: HTRIdb; PMID 20610535
- EXOC1: HTRIdb; PMID 20610535
- EXOC4: ARACNe-GTEx, DoRothEA, HTRIdb, ReMap; PMID 20610535
- EXOC6: DoRothEA, HTRIdb, ReMap; PMID 20610535
- EXOC6B: HTRIdb; PMID 20610535
- EXOG: HTRIdb; PMID 20610535
- EXOSC10: HTRIdb; PMID 20610535
- EXOSC2: HTRIdb; PMID 20610535
- EXOSC7: HTRIdb; PMID 20610535
- EXOSC9: HTRIdb; PMID 20610535
- EXPH5: HTRIdb; PMID 20610535
- EXT1: DoRothEA, HTRIdb, ReMap; PMID 20610535
- EXT2: HTRIdb; PMID 20610535
- EXTL2: HTRIdb; PMID 20610535
- EYA1 (EYA transcriptional coactivator and phosphatase 1): HTRIdb; PMID 20610535
- EYA2 (EYA transcriptional coactivator and phosphatase 2): CollecTRI, DoRothEA, DoRothEA-A, DoRothEA-reviews, HTRIdb, JASPAR, ReMap; PMID 17721441, 20610535
- EYA3: HTRIdb; PMID 20610535
- EYA4: HTRIdb; PMID 20610535
- EZH2: HTRIdb; PMID 20610535
- EZR: CollecTRI, GEREDB, HTRIdb; PMID 16873375, 20610535
- F13A1: HTRIdb; PMID 20610535
- F2R: CollecTRI, ExTRI, HTRIdb, NTNU.Curated; PMID 15629896, 20610535
- F2RL2: HTRIdb; PMID 20610535
- F3: HTRIdb; PMID 20610535
- F5: DoRothEA, HTRIdb, ReMap; PMID 20610535
- F9: DoRothEA, HTRIdb, RegNetwork, TRED; PMID 20610535
- FAABTP: HTRIdb; PMID 20610535
- FABP12: HTRIdb; PMID 20610535
- FABP3: DoRothEA, HTRIdb, RegNetwork, TRED; PMID 20610535
- FADS1: HTRIdb; PMID 20610535
- FADS2: DoRothEA, HTRIdb, RegNetwork, TRED; PMID 20610535
- FAF1: HTRIdb; PMID 20610535
- FAM107A: HTRIdb; PMID 20610535
- FAM107B: DoRothEA, HOCOMOCO, HTRIdb, PAZAR; PMID 20610535
- FAM110B: HTRIdb; PMID 20610535
- FAM111A: HTRIdb; PMID 20610535
- FAM114A1: HTRIdb; PMID 20610535
- FAM114A2: HTRIdb; PMID 20610535
- FAM120B: HTRIdb; PMID 20610535
- FAM120C: HTRIdb; PMID 20610535
- FAM131A: HTRIdb; PMID 20610535
- FAM131C: HTRIdb; PMID 20610535
- FAM13A: CollecTRI, DoRothEA, DoRothEA-A, DoRothEA-reviews, HTRIdb, ReMap; PMID 20610535
- FAM13B: HTRIdb; PMID 20610535
- FAM13C: ARACNe-GTEx, DoRothEA, HTRIdb, ReMap; PMID 20610535
- FAM156A: HTRIdb; PMID 20610535
- FAM162A: HTRIdb; PMID 20610535
- FAM163A: HTRIdb; PMID 20610535
- FAM168A: HTRIdb; PMID 20610535
- FAM169BP: HTRIdb; PMID 20610535
- FAM171A1: HTRIdb; PMID 20610535
- FAM171B: HTRIdb; PMID 20610535
- FAM174A: HTRIdb; PMID 20610535
- FAM174B: CollecTRI, DoRothEA, DoRothEA-A, HTRIdb, IntAct, PAZAR; PMID 20610535
- FAM177A1: HTRIdb; PMID 20610535
- FAM178B: HTRIdb; PMID 20610535
- FAM180A: HTRIdb; PMID 20610535
- FAM180B: HTRIdb; PMID 20610535
- FAM184A: HTRIdb; PMID 20610535
- FAM193A: HTRIdb; PMID 20610535
- FAM193B: HTRIdb; PMID 20610535
- FAM20B: HTRIdb; PMID 20610535
- FAM217A: HTRIdb; PMID 20610535
- FAM218A: HTRIdb; PMID 20610535
- FAM219A: HTRIdb; PMID 20610535
- FAM222B: HTRIdb; PMID 20610535
- FAM227B: HTRIdb; PMID 20610535
- FAM241A: HTRIdb; PMID 20610535
- FAM24B: HTRIdb; PMID 20610535
- FAM25C: HTRIdb; PMID 20610535
- FAM32A: HTRIdb; PMID 20610535
- FAM43A: HTRIdb; PMID 20610535
- FAM50B: HTRIdb; PMID 20610535
- FAM53B: HTRIdb; PMID 20610535
- FAM86B1: HTRIdb; PMID 20610535
- FAM86C1P: HTRIdb; PMID 20610535
- FAM91A1: HTRIdb; PMID 20610535
- FAM9C: HTRIdb; PMID 20610535
- FAN1: HTRIdb; PMID 20610535
- FANCC: HTRIdb; PMID 20610535
- FANCD2: HTRIdb; PMID 20610535
- FANCI: HTRIdb; PMID 20610535
- FANK1: HTRIdb; PMID 20610535
- FAP: HTRIdb; PMID 20610535
- FAR2: HTRIdb; PMID 20610535
- FARP1: DoRothEA, HTRIdb, ReMap; PMID 20610535
- FARS2: HTRIdb; PMID 20610535
- FARSA: HTRIdb; PMID 20610535
- FAT1: DoRothEA, HTRIdb, ReMap; PMID 20610535
- FAT3: HTRIdb; PMID 20610535
- FAT4: HTRIdb; PMID 20610535
- FAXDC2: HTRIdb; PMID 20610535
- FBLIM1: HTRIdb; PMID 20610535
- FBLN1: HTRIdb; PMID 20610535
- FBLN2: HTRIdb; PMID 20610535
- FBLN7: HTRIdb; PMID 20610535
- FBN1: DoRothEA, HTRIdb, ReMap; PMID 20610535
- FBXL13: HTRIdb; PMID 20610535
- FBXL17: HTRIdb; PMID 20610535
- FBXL2: HTRIdb; PMID 20610535
- FBXL5: HTRIdb; PMID 20610535
- FBXL7 (F-box and leucine rich repeat protein 7): HTRIdb; PMID 20610535
- FBXO10: HTRIdb; PMID 20610535
- FBXO11: HTRIdb; PMID 20610535
- FBXO17: HTRIdb; PMID 20610535
- FBXO30: HTRIdb; PMID 20610535
- FBXO31: HTRIdb; PMID 20610535
- FBXO32: HTRIdb; PMID 20610535
- FBXO34 (F-box protein 34): HTRIdb; PMID 20610535
- FBXO42: HTRIdb; PMID 20610535
- FBXO47: HTRIdb; PMID 20610535
- FBXO48: HTRIdb; PMID 20610535
- FBXO5: HTRIdb; PMID 20610535
- FBXO7: HTRIdb; PMID 20610535
- FBXO8: HTRIdb; PMID 20610535
- FBXO9: HTRIdb; PMID 20610535
- FBXW11: HTRIdb; PMID 20610535
- FBXW12: HTRIdb; PMID 20610535
- FBXW4: HTRIdb; PMID 20610535
- FBXW7: HTRIdb; PMID 20610535
- FCHSD1: HTRIdb; PMID 20610535
- FCHSD2: HTRIdb; PMID 20610535
- FCMR: HTRIdb; PMID 20610535
- FCN2: HTRIdb; PMID 20610535
- FCN3: HTRIdb; PMID 20610535
- FCRLB: HTRIdb; PMID 20610535
- FEM1B: HTRIdb; PMID 20610535
- FEM1C: HTRIdb; PMID 20610535
- FER: HTRIdb; PMID 20610535
- FERMT2: HTRIdb; PMID 20610535
- FERMT3: HTRIdb; PMID 20610535
- FERRY3: HTRIdb; PMID 20610535
- FEZ2: HTRIdb; PMID 20610535
- FGD4: HTRIdb; PMID 20610535
- FGD6: HTRIdb; PMID 20610535
- FGF1: HTRIdb; PMID 20610535
- FGF11: HTRIdb; PMID 20610535
- FGF13: ARACNe-GTEx, DoRothEA, HTRIdb, RegNetwork, TRED; PMID 20610535
- FGF14: HTRIdb; PMID 20610535
- FGF2: CollecTRI, DoRothEA, ExTRI, HTRIdb, RegNetwork, TRED; PMID 11690559, 20610535
- FGF7: CollecTRI, ExTRI, HTRIdb; PMID 7522959, 8580999, 20610535
- FGFR1 (fibroblast growth factor receptor 1): DoRothEA, HTRIdb, RegNetwork, TRED; PMID 20610535
- FGGY: DoRothEA, HTRIdb, ReMap; PMID 20610535
- FGR: HTRIdb; PMID 20610535
- FHAD1: HTRIdb; PMID 20610535
- FHIP1A: HTRIdb; PMID 20610535
- FHIP2A: HTRIdb; PMID 20610535
- FHIT: HTRIdb; PMID 20610535
- FHL1: HTRIdb; PMID 20610535
- FHL2: CollecTRI, DoRothEA, ExTRI, HOCOMOCO, HTRIdb, NTNU.Curated, RegNetwork, TRED; PMID 17975004, 20610535
- FHL3: HTRIdb; PMID 20610535
- FHOD3: DoRothEA, HTRIdb, ReMap; PMID 20610535
- FIBP: HTRIdb; PMID 20610535
- FIG4: HTRIdb; PMID 20610535
- FIGN (fidgetin, microtubule severing factor): HTRIdb; PMID 20610535
- FIGNL2: HTRIdb; PMID 20610535
- FILIP1: HTRIdb; PMID 20610535
- FILIP1L: HTRIdb; PMID 20610535
- FIP1L1: HTRIdb; PMID 20610535
- FJX1: HTRIdb; PMID 20610535
- FKBP14: HTRIdb; PMID 20610535
- FKBP15: HTRIdb; PMID 20610535
- FKBP1A: HTRIdb; PMID 20610535
- FKBP4: CollecTRI, DoRothEA, ExTRI, TRRUST; PMID 21730179, 23192983
- FKBP5: CollecTRI, DoRothEA, DoRothEA-A, DoRothEA-reviews, ExTRI, HTRIdb, IntAct, NTNU.Curated, ReMap, TFactS; PMID 11867260, 15821585, 16210365, 17142810, 19433513, 20048054, 20610535, 21809344
- FLAD1: HTRIdb; PMID 20610535
- FLNB (filamin B): DoRothEA, HTRIdb, ReMap; PMID 20610535
- FLNC: HTRIdb; PMID 20610535
- FLOT1: HTRIdb; PMID 20610535
- FLRT1: HTRIdb; PMID 20610535
- FLRT2: HTRIdb; PMID 20610535
- FLVCR1: HTRIdb; PMID 20610535
- FLVCR1-DT: HTRIdb; PMID 20610535
- FLVCR2: HTRIdb; PMID 20610535
- FMN1 (formin 1): HTRIdb; PMID 20610535
- FMN2: HTRIdb; PMID 20610535
- FMNL2: HTRIdb; PMID 20610535
- FMNL3: HTRIdb; PMID 20610535
- FMR1: HTRIdb; PMID 20610535
- FN1: CollecTRI, DoRothEA, GOA, HTRIdb, TRRUST; PMID 14521927, 21055159, 20610535
- FN3KRP: HTRIdb; PMID 20610535
- FNBP1: HTRIdb; PMID 20610535
- FNBP1L: HTRIdb; PMID 20610535
- FNDC1 (fibronectin type III domain containing 1): HTRIdb; PMID 20610535
- FNDC3A: HTRIdb; PMID 20610535
- FNDC3B: DoRothEA, HTRIdb, ReMap; PMID 20610535
- FNDC7: HTRIdb; PMID 20610535
- FNDC9: HTRIdb; PMID 20610535
- FNIP2: DoRothEA, HTRIdb, ReMap; PMID 20610535
- FNTB: HTRIdb; PMID 20610535
- FOCAD (focadhesin): HTRIdb; PMID 20610535
- FOLH1: CollecTRI, DoRothEA, ExTRI, GEREDB, TRRUST; PMID 12539223, 18247401
- FOLR3: HTRIdb; PMID 20610535
- FOSB: HTRIdb; PMID 20610535
- FOSL1: HTRIdb; PMID 20610535
- FOSL2 (FOS like 2, AP-1 transcription factor subunit): HTRIdb; PMID 20610535
- FOXA1: CollecTRI, DoRothEA, RegNetwork, TRED, TRRUST; PMID 12750453
- FOXD1: HTRIdb; PMID 20610535
- FOXJ3: HTRIdb; PMID 20610535
- FOXK2: HTRIdb; PMID 20610535
- FOXL1: HTRIdb; PMID 20610535
- FOXN2 (forkhead box N2): HTRIdb; PMID 20610535
- FOXN3: DoRothEA, HTRIdb, ReMap; PMID 20610535
- FOXO1: HTRIdb; PMID 20610535
- FOXO3: DoRothEA, HTRIdb, ReMap; PMID 20610535
- FOXP1: CollecTRI, DoRothEA, ExTRI, HTRIdb, ReMap; PMID 18640093, 20610535
- FOXRED1: HTRIdb; PMID 20610535
- FPR1: HTRIdb; PMID 20610535
- FPR2: HTRIdb; PMID 20610535
- FRAS1: HTRIdb; PMID 20610535
- FREM1: HTRIdb; PMID 20610535
- FRK: HTRIdb; PMID 20610535
- FRMD3: HTRIdb; PMID 20610535
- FRMD4A: HTRIdb; PMID 20610535
- FRMD4B: DoRothEA, HTRIdb, ReMap; PMID 20610535
- FRMD5: HTRIdb; PMID 20610535
- FRMD6: HTRIdb; PMID 20610535
- FRMD6-AS1: HTRIdb; PMID 20610535
- FRMD8 (FERM domain containing 8): HTRIdb; PMID 20610535
- FRMPD1: HTRIdb; PMID 20610535
- FRMPD3: HTRIdb; PMID 20610535
- FRMPD4: HTRIdb; PMID 20610535
- FRS2: HTRIdb; PMID 20610535
- FRY: DoRothEA, HTRIdb, ReMap; PMID 20610535
- FRYL: DoRothEA, HTRIdb, ReMap; PMID 20610535
- FRZB: HTRIdb; PMID 20610535
- FSAF1: HTRIdb; PMID 20610535
- FSD1L: HTRIdb; PMID 20610535
- FSIP1: DoRothEA, HTRIdb, ReMap; PMID 20610535
- FST: HTRIdb; PMID 20610535
- FSTL1: HTRIdb; PMID 20610535
- FSTL4: HTRIdb; PMID 20610535
- FSTL5: HTRIdb; PMID 20610535
- FTCDNL1: HTRIdb; PMID 20610535
- FTH1: HTRIdb; PMID 20610535
- FTO: ARACNe-GTEx, DoRothEA, HTRIdb, ReMap; PMID 20610535
- FTSJ1: HTRIdb; PMID 20610535
- FUBP1: HTRIdb; PMID 20610535
- FUCA1: HTRIdb; PMID 20610535
- FUT4: HTRIdb; PMID 20610535
- FUT8: HTRIdb; PMID 20610535
- FXR1: HTRIdb; PMID 20610535
- FXYD3: CollecTRI, DoRothEA, DoRothEA-A, DoRothEA-reviews, HTRIdb, IntAct; PMID 20610535
- FYB1: HTRIdb; PMID 20610535
- FYB2: HTRIdb; PMID 20610535
- FYCO1: HTRIdb; PMID 20610535
- FYN: DoRothEA, HTRIdb, ReMap; PMID 20610535
- FYTTD1: HTRIdb; PMID 20610535
- FZD2: HTRIdb; PMID 20610535
- FZD6: HTRIdb; PMID 20610535
- FZD7: HTRIdb; PMID 20610535
- G6PC2: HTRIdb; PMID 20610535
- GAB3 (GRB2 associated binding protein 3): HTRIdb; PMID 20610535
- GABBR2: HTRIdb; PMID 20610535
- GABPB1: HTRIdb; PMID 20610535
- GABPB2: HTRIdb; PMID 20610535
- GABRB1: HTRIdb; PMID 20610535
- GABRE: HTRIdb; PMID 20610535
- GABRR1 (gamma-aminobutyric acid type A receptor subunit rho1): HTRIdb; PMID 20610535
- GABRR2: HTRIdb; PMID 20610535
- GAD1: HTRIdb; PMID 20610535
- GADD45A: DoRothEA, HTRIdb, RegNetwork, TRED; PMID 20610535
- GADL1 (GAD like acidic amino acid decarboxylase 1): HTRIdb; PMID 20610535
- GALE: HTRIdb; PMID 20610535
- GALK2: HTRIdb; PMID 20610535
- GALM: HTRIdb; PMID 20610535
- GALNT10: HTRIdb; PMID 20610535
- GALNT13: HTRIdb; PMID 20610535
- GALNT15: HTRIdb; PMID 20610535
- GALNT16: HTRIdb; PMID 20610535
- GALNT17: HTRIdb; PMID 20610535
- GALNT18 (polypeptide N-acetylgalactosaminyltransferase 18): HTRIdb; PMID 20610535
- GALNT2: HTRIdb; PMID 20610535
- GALNT3: HTRIdb; PMID 20610535
- GALNT4: HTRIdb; PMID 20610535
- GALNT6 (polypeptide N-acetylgalactosaminyltransferase 6): HTRIdb; PMID 20610535
- GALNT7: HTRIdb; PMID 20610535
- GALNTL6: HTRIdb; PMID 20610535
- GANC: HTRIdb; PMID 20610535
- GAP43: HTRIdb; PMID 20610535
- GAPVD1: HTRIdb; PMID 20610535
- GAREM1: HTRIdb; PMID 20610535
- GARIN1B: HTRIdb; PMID 20610535
- GARIN2: HTRIdb; PMID 20610535
- GARIN3: HTRIdb; PMID 20610535
- GARIN4: HTRIdb; PMID 20610535
- GARNL3: HTRIdb; PMID 20610535
- GARRE1: HTRIdb; PMID 20610535
- GAS1: HTRIdb; PMID 20610535
- GAS6: CollecTRI, ExTRI, GEREDB, GOA, HTRIdb; PMID 20048160, 20610535
- GAS7: HTRIdb; PMID 20610535
- GAS8-AS1 (GAS8 antisense RNA 1): HTRIdb; PMID 20610535
